gja10b (ZFIN:ZDB-GENE-040310-6)
GO-CAM causal activity model. Organism: Danio rerio.

Annotated activities:
- gja10b has gap junction channel activity [direct assay: PMID 14583621]
- gja10b has gap junction hemi-channel activity [mutant phenotype: PMID 22357795]
Other statements:
- gja10b (located in gap junction) [sequence similarity: PMID 14583621]